TDH1, glyceraldehyde-3-phosphate dehydrogenase (phosphorylating) TDH1 (Saccharomyces cerevisiae S288c)
============================================================

Lipid-related gene in the LIPID MAPS Proteome Database (LMP007494). Gene ID 853395. UniProt P00360.

Synonyms: GLD3
EC Number: 1.2.1.12;
Catalytic Activity: D-glyceraldehyde 3-phosphate + phosphate + NAD(+) = 3-phospho-D-glyceroyl phosphate + NADH
Catalytic Activity: D-glyceraldehyde 3-phosphate + phosphate + NAD(+) = 3-phospho-D-glyceroyl phosphate + NADH. {ECO:0000255 PROSITE-ProRule:PRU10009}.
Pathway: Carbohydrate degradation; glycolysis; pyruvate from D- glyceraldehyde 3-phosphate: step 1/5.
Similarity: Belongs to the glyceraldehyde-3-phosphate dehydrogenase family
Similarity: Belongs to the glyceraldehyde-3-phosphate dehydrogenase family. {ECO:0000305}.
Subcellular Location: Cytoplasm .
Subcellular Location: Cytoplasm {ECO:0000269 PubMed:11502169}.
Subunit: Homotetramer.
KEGG pathways: Biosynthesis of amino acids; Biosynthesis of secondary metabolites; Carbon metabolism; Gluconeogenesis, oxaloacetate => fructose-6P; Glycolysis, core module involving three-carbon compounds; Glycolysis (Embden-Meyerhof pathway), glucose => pyruvate; Glycolysis / Gluconeogenesis; Metabolic pathways
BioCyc pathways: gluconeogenesis; glycolysis; glycolysis III (glucokinase)
Reactome pathways: Disease; Gluconeogenesis; Glucose metabolism; Glycogen storage diseases; Glycolysis; Metabolism; Metabolism of carbohydrates; Myoclonic epilepsy of Lafora
GO function: glyceraldehyde-3-phosphate dehydrogenase (NAD+) (phosphorylating) activity (IDA); NAD binding (IEA); NADP binding (IEA)
GO process: gluconeogenesis (IEP); glycolytic process (IEP)
GO component: cytoplasm (IDA); fungal-type cell wall (IDA); lipid particle (IDA); mitochondrion (IDA)
Domains: Glyceraldehyde 3-phosphate dehydrogenase, NAD(P) binding domain; Glyceraldehyde 3-phosphate dehydrogenase, active site; Glyceraldehyde 3-phosphate dehydrogenase, catalytic domain; Glyceraldehyde-3-phosphate dehydrogenase, type I; Glyceraldehyde/Erythrose phosphate dehydrogenase family; NAD(P)-binding domain